Organism: Homo sapiens
Source: CollecTRI2
Regulator class: DNA-binding transcription factor
Content: signed links from curated resources and from text mining of abstracts (ExTRI2); counts in brackets are statements of an increase or a decrease

Activated targets (20):
- AKT1 (AKT serine/threonine kinase 1): ExTRI2 (3 up, 0 down); PMID 26418899, 36530982
- BCL2 (BCL2 apoptosis regulator): ExTRI2; PMID 27185926
- CCND1 (cyclin D1): ExTRI2; PMID 36530982
- CDH5 (cadherin 5): ExTRI2; PMID 36529788
- CDK1 (cyclin dependent kinase 1): ExTRI2; PMID 26418899
- ENO2 (enolase 2): ExTRI2; PMID 33664855
- FOXP3 (forkhead box P3): ExTRI2; PMID 27799308
- HPSE (heparanase): ExTRI2 (2 up, 0 down); PMID 28969075
- HSPA4 (heat shock protein family A (Hsp70) member 4): ExTRI2; PMID 12502740
- LMO2 (LIM domain only 2): ExTRI2; PMID 29456179
- MAPK1 (mitogen-activated protein kinase 1): ExTRI2; PMID 26418899
- MITF (melanocyte inducing transcription factor): ExTRI2; PMID 33984527
- MMP10 (matrix metallopeptidase 10): ExTRI2; PMID 29763634
- MMP3 (matrix metallopeptidase 3): ExTRI2; PMID 29763634
- MN1 (MN1 proto-oncogene, transcriptional regulator): ExTRI2; PMID 29456179
- MYC (MYC proto-oncogene, bHLH transcription factor): ExTRI2 (7 up, 0 down); PMID 26729287, 30403769, 31104301, 36898211, 31844250, 32451433, 37863665
- PBX1 (PBX homeobox 1): ExTRI2; PMID 29456179
- SRC (SRC proto-oncogene, non-receptor tyrosine kinase): ExTRI2; PMID 33664855
- VEGFA (vascular endothelial growth factor A): ExTRI2 (3 up, 0 down); PMID 36529788, 26418899
- WDFY1 (WD repeat and FYVE domain containing 1): ExTRI2; PMID 27026195

Repressed targets (5):
- CDK4 (cyclin dependent kinase 4): ExTRI2; PMID 37643502
- CDKN1A (cyclin dependent kinase inhibitor 1A): ExTRI2; PMID 26418899
- CDC25A (cell division cycle 25A): ExTRI2 (2 up, 1 down); PMID 35932692
- HOXC8 (homeobox C8): ExTRI2, TRRUST; PMID 16728976, 32021283
- CASP3 (caspase 3): ExTRI2; PMID 16137655

Targets with no sign in the literature, given a positive sign by the database's default rules (9):
- EGR1 (early growth response 1): ExTRI2; PMID 21289071
- EN1 (engrailed homeobox 1): IntAct; PMID 14609955
- EN2 (engrailed homeobox 2): IntAct; PMID 14609955
- JARID2 (jumonji and AT-rich interaction domain containing 2): ExTRI2; PMID 35345359
- LRRC37A4P (leucine rich repeat containing 37 member A4, pseudogene): ExTRI2; PMID 22419166
- PLCG1 (phospholipase C gamma 1): ExTRI2; PMID 37863665
- SIN3A (SIN3 transcription regulator family member A): ExTRI2; PMID 15998811
- TERT (telomerase reverse transcriptase): ExTRI2; PMID 30419422
- YY1 (YY1 transcription factor): ExTRI2; PMID 33232269

Regulator: BPTF (bromodomain PHD finger transcription factor)
